Organism: Gibberella zeae (strain ATCC MYA-4620 / CBS 123657 / FGSC 9075 / NRRL 31084 / PH-1) (Wheat head blight fungus) (Fusarium graminearum)

Sub-pathway: GMP from XMP (L-Gln route)
Step 1 of 1: GMP synthase [glutamine-hydrolyzing], gene GUA1, UniProt Q4HXF0, EC 6.3.5.2
  XMP + L-glutamine + ATP + H2O = GMP + L-glutamate + AMP + diphosphate + 2 H(+) [RHEA:11680]
  Cofactors: Mg(2+)
  Location: Cytoplasm, cytosol
  Evidence for the pathway: by similarity

Pathway: GMP biosynthesis (purine metabolism) in Gibberella zeae (strain ATCC MYA-4620 / CBS 123657 / FGSC 9075 / NRRL 31084 / PH-1) (Wheat head blight fungus) (Fusarium graminearum).
